Ortholog: dynein regulatory complex subunit 7
KEGG ortholog K25451
Symbol: DRC7

Functional classification:
- KEGG Orthology (KO) > Brite Hierarchies > Protein families: signaling and cellular processes > Cilium and associated proteins
- Cilium and associated proteins > Motile cilia and associated proteins > Nexin-dynein regulatory complex

Genes in model organisms:
- Homo sapiens (human): DRC7
- Mus musculus (house mouse): Drc7
- Drosophila melanogaster (fruit fly): lobo
- Rattus norvegicus (rat): Drc7
- Danio rerio (zebrafish): drc7

References:
- Guo R et al. Cloning and characterization of a novel gene SRG-L expressed in late stages of mouse spermatogenic cells. Acta Biochim Biophys Sin (Shanghai) 36:315-22 (2004) doi:10.1093/abbs/36.5.315
